3-Oxooctadecanoyl-[acyl-carrier protein] (cpd15377) in ModelSEED biochemistry

formula C29H53N2O9PRS, charge -1, mass 637.0

BiGG 3ooctdACP

Formed in:
- Malonyl-acyl-carrierprotein- + Palmitoyl-ACP <=> CO2 + ACP + 3-Oxooctadecanoyl-[acyl-carrier protein] (rxn08001, EC 2.3.1.41)
Consumed in:
- NADPH + H+ + 3-Oxooctadecanoyl-[acyl-carrier protein] <=> NADP + R-3-Hydroxyoctadecanoyl-acyl-carrierprotein- (rxn07992, EC 1.1.1.100)